Pathway figure: Roles of NRP2 in SMC phenotypic switching
Paper: Emerging Roles for Neuropilin-2 in Cardiovascular Disease. Jennifer L. Harman, et al. Int J Mol Sci. 2020 Jul;21(14):5154. PMC7404143, Figure 5
Text mining of the figure suggests these Homo sapiens genes: SMAD3, NRP2, RHOA

Caption: Roles of NRP2 in SMC phenotypic switching. NRP2 expression is upregulated in SMCs in response to injury [,] and pro-inflammatory stimuli [,] via Smad3 transcription factor binding to the NRP2 promoter []. NRP2 expression is linked to VSMC transdifferentiation [,]. Evidence suggests NRP2 positively regulates PDGFbb-induced VSMC migration and proliferation []. NRP2 is linked to loss of the contractile phenotype via promoting activation of the RhoA/ROCK signalling pathway [,,]. TSS; transcriptional start site, UTR; untranslated region.
